N-methyl-3-(bis(4'-fluorophenyl)methoxy)tropane
Mus musculus, Comparative Toxicogenomics Database, MeSH C464560

N-methyl-3-(bis(4'-fluorophenyl)methoxy)tropane affects the expression of protein:
- Fos (PMID 19606084)

Interactions in context:
- N-methyl-3-(bis(4'-fluorophenyl)methoxy)tropane inhibits the reaction [Cocaine results in increased expression of FOS protein] (PMID 19606084)
